SRD5A2, steroid-5-alpha-reductase, alpha polypeptide 2 (3-oxo-5 alpha-steroid delta 4-dehydrogenase alpha 2) (Homo sapiens)
============================================================

Lipid-related gene in the LIPID MAPS Proteome Database (LMP002521). Gene ID 6716. UniProt P31213.

Synonyms: -
Alternate names: 3-oxo-5-alpha-steroid 4-dehydrogenase 2; S5AR 2; SR type 2; 5 alpha-SR2; type II 5-alpha reductase; steroid 5-alpha-reductase 2
Map Location: 2p23
EC Number: 1.3.1.22
Summary: This gene encodes a microsomal protein expressed at high levels in androgen-sensitive tissues such as the prostate. The encoded protein is active at acidic pH and is sensitive to the 4-azasteroid inhibitor finasteride. Deficiencies in this gene can result in male pseudohermaphroditism, specifically pseudovaginal perineoscrotal hypospadias (PPSH). [provided by RefSeq, Jul 2008]
Biophysicochemical Properties: pH dependence: Optimally active at acidic pHs.;
Catalytic Activity: A 3-oxo-5-alpha-steroid + NADP(+) = a 3-oxo- Delta(4)-steroid + NADPH.
Disease: Pseudovaginal perineoscrotal hypospadias (PPSH) [MIM
Function: Converts testosterone (T) into 5-alpha- dihydrotestosterone (DHT) and progesterone or corticosterone into their corresponding 5-alpha-3-oxosteroids. It plays a central role in sexual differentiation and androgen physiology.
Similarity: Belongs to the steroid 5-alpha reductase family.
Subcellular Location: Microsome membrane; Multi-pass membrane protein. Endoplasmic reticulum membrane ; Multi-pass membrane protein .
Tissue Specificity: Expressed in high levels in the prostate and many other androgen-sensitive tissues.
KEGG pathways: Prostate cancer; Steroid hormone biosynthesis
BioCyc pathways: androgen biosynthesis
Reactome pathways: Androgen biosynthesis
GO function: 3-oxo-5-alpha-steroid 4-dehydrogenase activity (IEA); cholestenone 5-alpha-reductase activity (IEA); sterol 5-alpha reductase activity (IDA)
GO process: androgen biosynthetic process (TAS); androgen metabolic process (IDA); cell-cell signaling (TAS); cell differentiation (IEA); male gonad development (IMP); small molecule metabolic process (TAS); steroid metabolic process (TAS)
GO component: endoplasmic reticulum membrane (TAS); integral component of membrane (IEA)
Domains: 3-oxo-5-alpha-steroid 4-dehydrogenase; 3-oxo-5-alpha-steroid 4-dehydrogenase, C-terminal